2,3-dimethoxy-6,6-dimethyl-5,6-dihydrobenzo(7,8)indolizino (2,3-b)quinoxaline
Homo sapiens, Comparative Toxicogenomics Database, MeSH C475470

Interactions in context:
- 2,3-dimethoxy-6,6-dimethyl-5,6-dihydrobenzo(7,8)indolizino (2,3-b)quinoxaline inhibits the reaction [IL5 protein binds to IL5RA protein] (PMID 15790522)
